A compound

## Properties
- Formula: C20H27NO3
- Exact mass: 329.1991
- Mol weight: 329.43

Name of this compound: Trilostane
KEGG compound C12580

## Comment
- Same as: D01180

## Cross-references
- CAS: 13647-35-3
- PubChem: 582970
